Organism: Arabidopsis thaliana
Source: AraCyc PMN 17

Reaction steps:
1. choline + dioxygen + 2 reduced ferredoxin [iron-sulfur] cluster + 2 H+ => betaine aldehyde hydrate + H2O + 2 oxidized ferredoxin [iron-sulfur] cluster (EC 1.14.15.7)
   enzyme: choline monooxygenase, encoded by AT4G29890
2. betaine aldehyde hydrate <=> betaine aldehyde + H2O (spontaneous)
3. betaine aldehyde + NAD+ + H2O <=> 2 H+ + glycine betaine + NADH (EC 1.2.1.8)
   enzyme: betaine-aldehyde dehydrogenase, encoded by AT1G74920
   enzyme: betaine aldehyde dehydrogenase, encoded by ALDH10A9 (AT3G48170); located in peroxisome; evidence: PMID 21053011. Note: ALDH10A9 encodes a protein that can function as a betaine aldehyde dehydrogenase and an aminoaldehyde dehydrogenase in vitro [PMID 21053011]. The C-terminal amino acids of this protein direct GFP to the peroxisome suggesting that ALDH10A9 accumulates in this organelle. ALDH10A9 transcript levels rise in response to ABA, NaCl, chilling, methyl viologen, and dehydration stress. The enzyme can catalyze the formation of 3-aminopropanal in vitro, but there are still questions about whether Arabidopsis thaliana makes this protective compound under natural conditions [PMID 21053011]. ALDH10A9 may be involved in oxidizing aminoaldehydes formed through polyamine metabolism. in planta [PMID 21053011].

Genes (4): AT4G29890, ALDH10A8, ALDH10A9, FdC1

The pathway described above is: glycine betaine biosynthesis III (plants)

Identifier: PWY1F-353
Pathway class: Betaine Biosynthesis
References: PMID 12228495, 12192001, 11378169, 12841603, 10896953

Summary:
Supporting evidence for this pathway in Arabidopsis thaliana col: This pathway is on the list of Accept-If-Predicted Pathways (AIPP) generated for the COMET project, which includes pathways that are present widely throughout the plant kingdom. The AIPP list contains pathways that are automatically accepted if they are predicted for any plant species database. However, AIPP pathways are not automatically imported into databases if they are not predicted by the Pathologic program. Summary from MetaCyc: General Background Glycine betaine (N,N,N-trimethylglycine) is a very efficient osmolyte found in a wide range of bacteria and plants, where it is accumulated at high cytoplasmic concentrations in response to osmotic stress, to act as an osmoprotectant. In addition to its osmoprotectant activity, glycine betaine is also a potent protectant against mutagenic compounds [PMID 12730887, 15802867] and radiation-induced damage [PMID 12841603]. Glycine betaine can either be taken up directly from the environment, or synthesized. A common biosynthesis pathway for glycine betaine is from choline, utilizing a two-step pathway with betaine aldehyde as intermediate. This pathway is conserved in bacteria and plants, but shows divergence in the enzymes involved. Gram-negative bacteria, Gram-positive bacteria and higher plants all use EC 1.2.1.8, to catalyze the conversion of betaine aldehyde to glycine betaine. The choline-to-betaine aldehyde reaction, however, is divergent: Gram-negative bacteria such as Escherichia coli, Pseudomonas aeruginosa, and Sinorhizobium meliloti utilize EC 1.1.99.1 (see glycine betaine biosynthesis I (Gram-negative bacteria)), Gram-positive bacteria, such as Bacillus subtilis, use an alcohol dehydrogenase (see glycine betaine biosynthesis II (Gram-positive bacteria)), while high plants use EC 1.14.15.7 (see glycine betaine biosynthesis III (plants)). Certain Gram-positive bacteria, such as Arthrobacter pascens and Arthrobacter globiformis, as well as the fungus Cylindrocarpon didymum, use yet another enzyme to catalyze this conversion: they use a soluble EC 1.1.3.17, that catalyzes both steps (see choline degradation II). There exists at least one more variation for the synthesis of glycine betaine, which is found in several halotolerant bacteria. The pathway was found in Halorhodospira halochloris and several other organisms, which synthesize glycine betaine from glycine through a series of methylation reactions [PMID 10896953] (this pathway). However, since methylation reactions are expensive (due to the cost of regenerating S-adenosylmethionine), this pathway is less common. About This Pathway Glycine betain biosynthesis in plants differs from that in bacteria and animal. Plants convert choline to betaine aldehyde by the activity of choline monooxygenase, a Rieske type iron-sulfur-containing enzyme, whereas bacteria and animals catalyze this reaction utilizing either choline dehydrogenase or choline oxidase. The two enzymes of this pathway have been characterized in plants including spinach and sugar beet. Arabidopsis is generally considered a non-glycine betaine accumulating plant [PMID 12192001], yet data suggests the endogenous glycine betaine level can be induced by cold acclimation and water stress [PMID 11378169].
